bisbenzimide ethoxide trihydrochloride
Oryctolagus cuniculus, Comparative Toxicogenomics Database, MeSH C017807

Interactions in context:
- 2-amino-1-methyl-6-phenylimidazo(4,5-b)pyridine inhibits the reaction [ABCG2 protein results in increased export of bisbenzimide ethoxide trihydrochloride] (PMID 26907376)
- 3-(6-isobutyl-9-methoxy-1,4-dioxo-1,2,3,4,6,7,12,12a-octahydropyrazino(1',2'-1,6)pyrido(3,4-b)indol-3-yl)propionic acid tert-butyl ester inhibits the reaction [ABCG2 protein results in increased export of bisbenzimide ethoxide trihydrochloride] (PMID 26907376)
- ABCG2 protein results in increased export of bisbenzimide ethoxide trihydrochloride (PMID 26907376)
- ABCG2 protein results in increased secretion of bisbenzimide ethoxide trihydrochloride (PMID 27288731)
- azoxystrobin inhibits the reaction [ABCG2 protein results in increased secretion of bisbenzimide ethoxide trihydrochloride] (PMID 27288731)
- carbendazim inhibits the reaction [ABCG2 protein results in increased secretion of bisbenzimide ethoxide trihydrochloride] (PMID 27288731)
- Chlormequat inhibits the reaction [ABCG2 protein results in increased secretion of bisbenzimide ethoxide trihydrochloride] (PMID 27288731)
- Chlorpyrifos inhibits the reaction [ABCG2 protein results in increased secretion of bisbenzimide ethoxide trihydrochloride] (PMID 27288731)
- Cimetidine inhibits the reaction [ABCG2 protein results in increased export of bisbenzimide ethoxide trihydrochloride] (PMID 26907376)
- danofloxacin inhibits the reaction [ABCG2 protein results in increased export of bisbenzimide ethoxide trihydrochloride] (PMID 26907376)
- diflufenican inhibits the reaction [ABCG2 protein results in increased secretion of bisbenzimide ethoxide trihydrochloride] (PMID 27288731)
- Dimethoate inhibits the reaction [ABCG2 protein results in increased secretion of bisbenzimide ethoxide trihydrochloride] (PMID 27288731)
- dimethomorph inhibits the reaction [ABCG2 protein results in increased secretion of bisbenzimide ethoxide trihydrochloride] (PMID 27288731)
- dithianone inhibits the reaction [ABCG2 protein results in increased secretion of bisbenzimide ethoxide trihydrochloride] (PMID 27288731)
- ioxynil inhibits the reaction [ABCG2 protein results in increased secretion of bisbenzimide ethoxide trihydrochloride] (PMID 27288731)
- Methiocarb inhibits the reaction [ABCG2 protein results in increased secretion of bisbenzimide ethoxide trihydrochloride] (PMID 27288731)
- Methotrexate inhibits the reaction [ABCG2 protein results in increased export of bisbenzimide ethoxide trihydrochloride] (PMID 26907376)
- Nitrofurantoin inhibits the reaction [ABCG2 protein results in increased export of bisbenzimide ethoxide trihydrochloride] (PMID 26907376)
- propamocarb inhibits the reaction [ABCG2 protein results in increased secretion of bisbenzimide ethoxide trihydrochloride] (PMID 27288731)
- rimsulfuron inhibits the reaction [ABCG2 protein results in increased secretion of bisbenzimide ethoxide trihydrochloride] (PMID 27288731)
- tolclofos-methyl inhibits the reaction [ABCG2 protein results in increased secretion of bisbenzimide ethoxide trihydrochloride] (PMID 27288731)
- tryptoquivaline inhibits the reaction [Chlorpyrifos inhibits the reaction [ABCG2 protein results in increased secretion of bisbenzimide ethoxide trihydrochloride]] (PMID 27288731)
